SRF (serum response factor)
Homo sapiens, OmniPath curated transcription factor targets

Targets, with the resources that list them (546):
- ACSM3: ENCODE-distal
- ACTA1: CollecTRI, DoRothEA, DoRothEA-A, NTNU.Curated, ORegAnno, PAZAR, TRRUST; PMID 12760745, 15623502, 15933209, 8423791, 9571041
- ACTA2: ARACNe-GTEx, CollecTRI, DoRothEA, ExTRI, HTRI, HTRIdb, NTNU.Curated, Pavlidis2021, SIGNOR; PMID 12505862, 12530967, 14970199, 15269336, 15576380, 17303098, 18337547, 19269978 and 5 more
- ACTB: ARACNe-GTEx, CollecTRI, DoRothEA, DoRothEA-A, ENCODE-proximal, ExTRI, GEREDB, HOCOMOCO, NTNU.Curated, ORegAnno, PAZAR, ReMap; PMID 15837932, 1762920, 18804439, 9571041
- ACTC1: ARACNe-GTEx, CollecTRI, DoRothEA, DoRothEA-A, GOA, HOCOMOCO, JASPAR, NTNU.Curated, ORegAnno, PAZAR, Pavlidis2021; PMID 11969255, 15933209, 17468179, 8887666, 9571041
- ACTG1: ARACNe-GTEx, CollecTRI, DoRothEA, ENCODE-proximal, GEREDB, HOCOMOCO, JASPAR, ReMap; PMID 11784072
- ADH6: ENCODE-distal
- ADTRP (androgen dependent TFPI regulating protein): ENCODE-distal
- AFAP1L2: ENCODE-distal
- AFTPH: ENCODE-distal
- AIF1L (allograft inflammatory factor 1 like): ENCODE-proximal
- AIM2: ENCODE-proximal
- ANAPC2: ENCODE-proximal
- ANKRD30BL: ENCODE-proximal
- ANXA8: ENCODE-distal
- ANXA8L1: ENCODE-distal
- AP4B1 (adaptor related protein complex 4 subunit beta 1): ENCODE-proximal
- APP (amyloid beta precursor protein): ENCODE-distal
- ARHGAP1: ENCODE-proximal
- ARPC1A: ENCODE-distal
- ARSL: ENCODE-distal
- AURKA: ENCODE-proximal
- AURKB (aurora kinase B): ENCODE-distal
- B4GALT1: ENCODE-proximal
- BATF2: DoRothEA, ENCODE-proximal, ReMap
- BCAS1: ENCODE-distal
- BCAS4: ENCODE-distal
- BCL10: ENCODE-proximal
- BCL2L12: ENCODE-proximal
- BCR: ENCODE-proximal
- BRCA1: ENCODE-distal
- BRD3OS: ENCODE-proximal
- C16orf54: ENCODE-distal
- C1orf116: ENCODE-distal
- C2CD5: ENCODE-proximal
- CA12: ENCODE-distal
- CA5A: ENCODE-distal
- CACNG1: ENCODE-distal
- CAP1 (cyclase associated actin cytoskeleton regulatory protein 1): DoRothEA, ENCODE-proximal, JASPAR, ReMap
- CAPG: ENCODE-distal
- CAPN13: DoRothEA, ENCODE-proximal, HOCOMOCO, JASPAR, ReMap
- CAPS: ENCODE-distal
- CAPZB: ARACNe-GTEx, DoRothEA, ENCODE-proximal, ReMap
- CASP14: ENCODE-distal
- CCDC116 (coiled-coil domain containing 116): ENCODE-proximal
- CCDC12: DoRothEA, ENCODE-proximal, ReMap
- CCDC59 (coiled-coil domain containing 59): ENCODE-proximal
- CCNB1IP1: ENCODE-proximal
- CCT8: ENCODE-proximal
- CD19: ENCODE-distal
- CD37: ENCODE-distal
- CD44: ENCODE-distal
- CD48: ENCODE-proximal
- CD7: ENCODE-distal
- CD79A: ENCODE-distal
- CDC45: ENCODE-proximal
- CDK11A: ENCODE-proximal
- CDK11B (cyclin dependent kinase 11B): ENCODE-proximal
- CDKN1A: CollecTRI, ENCODE-proximal, ExTRI, NTNU.Curated; PMID 16819512, 20068148
- CEACAM1: ENCODE-distal
- CEACAM21: ENCODE-distal
- CEACAM5: ENCODE-distal
- CEACAM6: ENCODE-distal
- CFAP251: ENCODE-proximal
- CFL1: DoRothEA, ENCODE-proximal, JASPAR, ReMap
- CFTR: CollecTRI, DoRothEA, NTNU.Curated, TRRUST; PMID 16170155
- CLIC1: ENCODE-proximal
- CLIP3 (CAP-Gly domain containing linker protein 3): ENCODE-distal
- CLNK: ENCODE-distal
- CMTR1: DoRothEA, ENCODE-proximal, ReMap
- CNFN: ENCODE-distal
- CNN2: ENCODE-proximal
- COG3: ENCODE-proximal
- COL9A3: ENCODE-distal
- COPS4: ENCODE-proximal
- CORO1A: ENCODE-distal
- COX16: ENCODE-proximal
- COX19: ENCODE-proximal
- CPNE5: ENCODE-distal
- CPPED1: DoRothEA, ENCODE-proximal, ReMap
- CPSF4: ENCODE-proximal
- CREB1 (cAMP responsive element binding protein 1): CollecTRI, DoRothEA, GEREDB, TRRUST; PMID 1531519
- CRKL: ENCODE-proximal
- CRTAM (cytotoxic and regulatory T cell molecule): ENCODE-distal
- CRYAB: DoRothEA, PAZAR; PMID 12760745
- CRYBG1: ENCODE-distal
- CRYZL1: ENCODE-distal
- CSF2: ENCODE-distal
- CSNK2B: ENCODE-proximal
- CSTF1: ENCODE-proximal
- CWC25: ENCODE-proximal
- CYB561A3: ENCODE-distal
- CYP1B1: ENCODE-distal
- DAPK3: ARACNe-GTEx, DoRothEA, ENCODE-proximal, ReMap
- DARS1: ENCODE-distal
- DCLRE1B: ENCODE-proximal
- DCP1B: ENCODE-proximal
- DCTN5: ENCODE-proximal
- DCTN6 (dynactin subunit 6): ENCODE-proximal
- DDX51: ENCODE-proximal
- DGCR2: ENCODE-proximal
- DHRS2: ENCODE-proximal
- DKK3: ENCODE-distal
- DMD: ARACNe-GTEx, CollecTRI, DoRothEA, DoRothEA-A, ExTRI, NTNU.Curated, PAZAR, TRRUST; PMID 11259421, 9032300, 9571041
- DMKN: ENCODE-distal
- DPH1: ENCODE-proximal
- DPY19L3 (dpy-19 like C-mannosyltransferase 3): ENCODE-proximal
- DUOX1: ENCODE-distal
- DUOXA1: ENCODE-distal
- DUSP2: ENCODE-proximal
- DUSP5: DoRothEA, ENCODE-proximal, HOCOMOCO, JASPAR, ReMap
- DYNC1H1: ENCODE-distal
- DYNC2H1: ENCODE-proximal
- DYNC2I1: ENCODE-proximal
- EEF1B2: ENCODE-proximal
- EGR1: CollecTRI, DoRothEA, DoRothEA-A, ENCODE-proximal, ExTRI, FANTOM4, HOCOMOCO, HTRI, HTRIdb, JASPAR, KEGG, KEGG-MEDICUS, NTNU.Curated, PAZAR, Pavlidis2021, ReMap; PMID 10329706, 11739517, 12760745, 15449318, 16456537, 16497989, 17967787, 18446785
- EGR2: DoRothEA, ENCODE-distal, ENCODE-proximal, HOCOMOCO, JASPAR, KEGG, KEGG-MEDICUS, ReMap
- EGR3: ARACNe-GTEx, CollecTRI, DoRothEA, ENCODE-proximal, ExTRI, HOCOMOCO, JASPAR, NTNU.Curated, Pavlidis2021, ReMap; PMID 23318675
- EGR4 (early growth response 4): ENCODE-proximal
- EHF: ENCODE-distal
- EIF2B2: ENCODE-proximal
- EIF2B3: ENCODE-proximal
- EIF3B: ENCODE-distal
- EMC9: ENCODE-proximal
- ERBB3: ENCODE-distal
- ERG28: ENCODE-proximal
- ESS2: ENCODE-proximal
- ETFB: ENCODE-distal
- EXOC2: ENCODE-proximal
- EXOSC9: ENCODE-proximal
- FAHD2B: ENCODE-distal
- FAM133B: DoRothEA, ENCODE-proximal, ReMap
- FAM25C: ENCODE-distal
- FAM25G: ENCODE-distal
- FAM32A: ENCODE-proximal
- FAN1: ENCODE-proximal
- FANCA (FA complementation group A): ENCODE-distal
- FBXW5: ENCODE-proximal
- FBXW7: DoRothEA, ENCODE-distal, HOCOMOCO, ReMap
- FCER2 (Fc epsilon receptor II): ENCODE-distal
- FGD2: ENCODE-distal
- FGL1: ENCODE-distal
- FHL2: CollecTRI, DoRothEA, ENCODE-proximal, ExTRI, HOCOMOCO, JASPAR, NTNU.Curated, TRRUST; PMID 15610731, 17975004, 22456196
- FILIP1L: ENCODE-proximal
- FKBPL: ENCODE-proximal
- FLG: ENCODE-distal
- FMO5: ENCODE-distal
- FOS: CollecTRI, DoRothEA, DoRothEA-A, ENCODE-proximal, ExTRI, FANTOM4, GEREDB, HTRI, HTRIdb, JASPAR, KEGG, KEGG-MEDICUS, NTNU.Curated, PAZAR, ReMap, TRRUST; PMID 10319327, 10330504, 10369679, 10642500, 10742173, 10777594, 10961986, 11846562 and 36 more
- FOSB: CollecTRI, DoRothEA, ENCODE-proximal, ExTRI, GEREDB, NTNU.Curated, Pavlidis2021, ReMap; PMID 10925151, 22649236
- FOSL1: CollecTRI, DoRothEA, ENCODE-proximal, FANTOM4, JASPAR, KEGG, KEGG-MEDICUS, TRRUST; PMID 15806162
- FOSL2 (FOS like 2, AP-1 transcription factor subunit): ENCODE-proximal
- FUT3: ENCODE-distal
- FXN: CollecTRI, DoRothEA, ExTRI, NTNU.Curated, TRRUST; PMID 20808827
- FXYD1: ENCODE-distal
- FXYD3: ENCODE-distal
- GATA3: ENCODE-distal
- GATC: ENCODE-proximal
- GCLC: DoRothEA, ENCODE-distal, ReMap
- GINS3: ENCODE-proximal
- GJB3: ENCODE-distal
- GJB4: ENCODE-distal
- GJB5 (gap junction protein beta 5): ENCODE-distal
- GLB1L: ENCODE-proximal
- GNA15: ENCODE-distal
- GNE: ENCODE-proximal
- GP1BB: ENCODE-proximal
- GPR132: ENCODE-distal, ENCODE-proximal
- GPR55: ENCODE-distal
- GPR65: ENCODE-distal
- GPR87: ENCODE-distal
- GRB14: ENCODE-distal
- GRHL3: ENCODE-distal
- GSC: ENCODE-distal
- GSDMA: ENCODE-distal
- GTPBP2: ENCODE-distal
- H1-1: ENCODE-distal
- H1-3: ENCODE-distal
- H1-6 (H1.6 linker histone, cluster member): ENCODE-distal
- H2AC6: ENCODE-distal
- H2AC8: ENCODE-distal
- H2BC5: ENCODE-distal
- H2BC6 (H2B clustered histone 6): ENCODE-distal
- H3C3: ENCODE-distal
- H4C9 (H4 clustered histone 9): ENCODE-distal
- HAMP: ENCODE-distal
- HCAR2: ENCODE-distal
- HCST: ENCODE-distal
- HDGF: DoRothEA, ENCODE-proximal, ReMap
- HEXD: ENCODE-proximal
- HEY1: ENCODE-distal
- HIPK2: ENCODE-proximal
- HIRA (histone cell cycle regulator): ENCODE-proximal
- HLA-DMA: ENCODE-distal
- HLA-DMB: ENCODE-distal
- HLA-DPA1 (major histocompatibility complex, class II, DP alpha 1): ENCODE-distal
- HLA-DPB1 (major histocompatibility complex, class II, DP beta 1): ENCODE-distal
- HLA-DQA1: ENCODE-distal
- HLA-DQA2: ENCODE-distal
- HLA-DQB1: ENCODE-distal
- HLA-DRA (major histocompatibility complex, class II, DR alpha): ENCODE-distal
- HLA-DRB1: ENCODE-distal
- HMGXB4: CollecTRI, DoRothEA, ENCODE-proximal, TRRUST; PMID 20511232
- HOMER1: DoRothEA, ENCODE-proximal, ReMap
- HOXC5: ENCODE-distal
- HOXC6: ENCODE-distal
- HPN: ENCODE-distal
- HSH2D: ENCODE-distal
- HSPB6: ENCODE-distal
- ICAM3: ENCODE-distal
- IER2: DoRothEA, ENCODE-proximal, ReMap
- IGFL1: ENCODE-distal
- IGFL3: ENCODE-distal, ENCODE-proximal
- IKZF2: DoRothEA, ENCODE-proximal, ReMap
- IL12RB1: ENCODE-distal
- IL1A: ENCODE-distal
- IL1B: ENCODE-distal
- IL1RN (interleukin 1 receptor antagonist): ENCODE-distal
- IL20RB: ENCODE-distal
- IL21R: ENCODE-distal
- IL36G: ENCODE-distal
- IL4I1: ENCODE-distal
- IL7: ENCODE-distal
- ING4: ENCODE-proximal
- INO80: ENCODE-proximal
- IRAG2: ENCODE-distal
- IRF2: ENCODE-distal
- IRF3: DoRothEA, ENCODE-proximal, ReMap
- ITGAL (integrin subunit alpha L): ENCODE-distal
- ITGAX: ENCODE-distal
- ITGB1BP1: ENCODE-distal
- ITGB4: ENCODE-distal
- ITGB7: ENCODE-distal
- JUNB: DoRothEA, ENCODE-proximal, ReMap
- KATNB1: ENCODE-proximal
- KCTD16: ENCODE-proximal
- KDM3A: DoRothEA, ENCODE-proximal, ReMap
- KDM8: ENCODE-proximal
- KIAA0930: ENCODE-distal
- KLC3: ENCODE-distal
- KLF7: ARACNe-GTEx, DoRothEA, ENCODE-proximal, JASPAR, ReMap
- KLHDC10: ENCODE-proximal
- KLK10: ENCODE-distal
- KLK11: ENCODE-distal
- KLK5: ENCODE-distal
- KLK6 (kallikrein related peptidase 6): ENCODE-distal
- KLK7: ENCODE-distal
- KLK8: ENCODE-distal
- KLK9 (kallikrein related peptidase 9): ENCODE-distal
- KPNA1: CollecTRI, DoRothEA, TRRUST; PMID 21131446
- KPNB1 (karyopherin subunit beta 1): CollecTRI, DoRothEA, TRRUST; PMID 21131446
- KRAS: ENCODE-proximal
- KRT1: ENCODE-distal
- KRT13: ENCODE-distal
- KRT14: ENCODE-distal
- KRT15: ENCODE-distal
- KRT16: ENCODE-distal
- KRT18: ENCODE-distal
- KRT31: ENCODE-distal
- KRT4: ENCODE-distal
- KRT5: ENCODE-distal
- KRT6A: ENCODE-distal
- KRT6C: ENCODE-distal
- KRT75: ENCODE-distal
- KRTDAP: ENCODE-distal
- LACTB: ENCODE-proximal
- LAG3: ENCODE-proximal
- LAMA3: ENCODE-distal
- LAMP1: ENCODE-distal
- LAT: ENCODE-distal
- LCP1: ENCODE-distal
- LENG8: ENCODE-proximal
- LGALS7B (galectin 7B): ENCODE-distal
- LILRB1: ENCODE-distal
- LIMA1: CollecTRI, DoRothEA, ENCODE-proximal, ExTRI, HOCOMOCO, JASPAR, NTNU.Curated, ReMap; PMID 20236507
- LIPC: ENCODE-distal
- LMO7: CollecTRI, DoRothEA, TRRUST; PMID 21670154
- LPP: ARACNe-GTEx, DoRothEA, ENCODE-proximal, HOCOMOCO, JASPAR, ReMap
- LRPPRC: ENCODE-distal
- LSM5: ENCODE-proximal
- LSR: ENCODE-distal
- LTB4R2: ENCODE-distal
- LZTS1: ENCODE-distal
- MAP3K14: DoRothEA, ENCODE-proximal, ReMap
- MAP3K5: ENCODE-distal
- MAPK1: ENCODE-proximal
- MAPKBP1: ENCODE-proximal
- MCL1: CollecTRI, DoRothEA, ENCODE-proximal, ExTRI, GEREDB, HOCOMOCO, NTNU.Curated, TRRUST; PMID 21258408, 9880563
- MED15: ENCODE-proximal
- MEGF8: ENCODE-proximal
- METTL25: ENCODE-proximal
- MFN2: ENCODE-proximal
- MGRN1: ARACNe-GTEx, DoRothEA, ENCODE-proximal, ReMap
- MIDEAS: DoRothEA, ENCODE-proximal, HOCOMOCO, JASPAR, ReMap
- MLST8: ENCODE-proximal
- MMP10: ENCODE-distal
- MMP14: CollecTRI, DoRothEA, GEREDB, TRRUST; PMID 12654640
- MMP2: CollecTRI, DoRothEA, GEREDB, HOCOMOCO, JASPAR, TRRUST; PMID 12654640
- MMP9: CollecTRI, DoRothEA, ExTRI, NTNU.Curated, TRRUST; PMID 19724058, 23508111
- MOB3C: ENCODE-proximal
- MRPL40: DoRothEA, ENCODE-proximal, ReMap
- MRPS15: ENCODE-proximal
- MRPS23: ENCODE-proximal
- MS4A1: ENCODE-distal
- MS4A15: ENCODE-proximal
- MTRNR2L1: ENCODE-proximal
- MTTP: DoRothEA, ENCODE-distal, ReMap
- MUS81: ENCODE-proximal
- MYADM: ENCODE-proximal
- MYEOV (myeloma overexpressed): DoRothEA, ENCODE-distal, ReMap
- MYH14: ENCODE-distal
- MYH3: ENCODE-distal
- MYH6: DoRothEA, ORegAnno, PAZAR; PMID 15933209
- MYH8 (myosin heavy chain 8): ENCODE-distal
- MYL11: ENCODE-distal
- MYL12A: DoRothEA, ENCODE-proximal, ReMap
- MYL2: CollecTRI, ENCODE-distal, ExTRI, NTNU.Curated; PMID 15492011
- MYL9: ARACNe-GTEx, CollecTRI, DoRothEA, HOCOMOCO, TRRUST; PMID 19724058
- MYO1B: ENCODE-distal
- MYO1E: ENCODE-proximal
- NACC1: ENCODE-proximal
- NAPSA: ENCODE-distal, ENCODE-proximal
- NBPF1 (NBPF member 1): ENCODE-proximal
- NCOA3: ENCODE-distal
- NDUFA5: ENCODE-proximal
- NDUFS1: ENCODE-proximal
- NDUFS5: ENCODE-proximal
- NIBAN3 (niban apoptosis regulator 3): ENCODE-distal
- NKG7: ENCODE-distal
- NOC4L: ENCODE-proximal
- NOD2: ENCODE-distal
- NOTUM: ENCODE-distal
- NPNT: ENCODE-distal
- NR1H2 (nuclear receptor subfamily 1 group H member 2): CollecTRI, DoRothEA, ENCODE-proximal, ExTRI, NTNU.Curated, ReMap; PMID 17626048
- NR2F1: ENCODE-proximal
- NR2F2: DoRothEA, ENCODE-proximal, ReMap
- NR4A1: CollecTRI, DoRothEA, ENCODE-proximal, ExTRI, JASPAR, NTNU.Curated, ReMap; PMID 10772826
- NTMT1: ENCODE-distal
- NUP153: ENCODE-proximal
- NUP214: DoRothEA, ENCODE-proximal, ReMap
- NXNL2: ENCODE-distal
- OGFOD3: ENCODE-proximal
- OPTN: ENCODE-distal
- OSBPL10: ENCODE-distal
- P2RX6: ENCODE-proximal
- P2RY10: ENCODE-distal
- P2RY11: ENCODE-distal
- P2RY2: ENCODE-distal
- P2RY8: ENCODE-distal
- PALB2: ENCODE-proximal
- PDCD5: ENCODE-proximal
- PDCL3: ENCODE-proximal
- PDE4DIP: ENCODE-proximal
- PDK1: ENCODE-distal
- PDLIM7: ARACNe-GTEx, DoRothEA, ENCODE-proximal, ReMap
- PERP: ENCODE-distal
- PET117: ENCODE-proximal
- PEX1: ENCODE-proximal
- PEX13: ENCODE-proximal
- PEX14: ENCODE-proximal
- PEX16: ENCODE-proximal
- PFKFB3: CollecTRI, DoRothEA, ENCODE-proximal, ExTRI, NTNU.Curated, ReMap; PMID 23548149
- PGCKA1: ENCODE-distal
- PGD: ENCODE-proximal
- PGK1: ENCODE-distal
- PHF19 (PHD finger protein 19): ENCODE-proximal
- PI4KA: ENCODE-proximal
- PIKFYVE: ENCODE-proximal
- PLA2G15: ENCODE-proximal
- PLAC8: ENCODE-distal
- PLAU: CollecTRI, DoRothEA, SIGNOR, TRRUST; PMID 15514113
- PLCG2: ENCODE-distal
- PLG: CollecTRI, DoRothEA, SIGNOR, TRRUST; PMID 15514113
- PLOD1: ENCODE-proximal
- PMF1: ENCODE-proximal
- POC1B: ENCODE-proximal
- POLD1: ENCODE-proximal
- POMT1: ENCODE-proximal
- PPIL2: ENCODE-proximal
- PPM1K: ENCODE-distal
- PPP1R14C: ENCODE-distal
- PRAME: ENCODE-proximal
- PRDX2: ENCODE-proximal
- PRODH2: ENCODE-distal
- PROM2 (prominin 2): ENCODE-distal
- PRRT3 (proline rich transmembrane protein 3): ENCODE-proximal
- PRRX1: CollecTRI, DoRothEA, TRRUST; PMID 18604245
- PRUNE2: ARACNe-GTEx, DoRothEA, ENCODE-proximal, HOCOMOCO, JASPAR, ReMap
- PRX (periaxin): ENCODE-proximal
- PSMA1: DoRothEA, ENCODE-proximal, ReMap
- PSMB9: ENCODE-distal
- PSMD3: ENCODE-proximal
- PTCD1: DoRothEA, ENCODE-proximal, ReMap
- PTMS: ENCODE-proximal
- PTPRC: ENCODE-distal
- RAB11B: ENCODE-proximal
- RAB36: ENCODE-proximal
- RAD51AP2: ENCODE-proximal
- RAD54L (RAD54 like): ENCODE-proximal
- RAET1G: ENCODE-distal
- RAET1L: ENCODE-distal
- RAF1: ENCODE-proximal
- RANBP1: ENCODE-proximal
- RASAL3: ENCODE-distal
- RBM25: ENCODE-distal
- RBM48: ENCODE-proximal
- RBPJ: DoRothEA, ENCODE-distal, ReMap
- RBSN: ENCODE-proximal
- RCL1 (RNA terminal phosphate cyclase like 1): ENCODE-distal
- RECQL5: DoRothEA, ENCODE-distal, ReMap
- REV3L: DoRothEA, ENCODE-proximal, ReMap
- RHBDL1: ENCODE-distal
- RHCG (Rh family C glycoprotein): ENCODE-distal
- RHOH: ENCODE-distal
- RIF1: ENCODE-proximal
- RIMOC1 (RAB7A interacting MON1-CCZ1 complex subunit 1): ENCODE-proximal
- RIPOR3: ENCODE-distal
- RNH1: ENCODE-proximal
- RPL22: ENCODE-proximal
- RPL24: ENCODE-proximal
- RPL32: ENCODE-proximal
- RPS15A: ENCODE-proximal
- RRP1: ENCODE-proximal
- RSPH14: ENCODE-proximal
- RSRC1: ENCODE-proximal
- RSU1: ENCODE-proximal
- RUBCNL: ENCODE-distal
- RUNX3: ENCODE-distal
- RWDD1: ENCODE-proximal
- S100PBP: ENCODE-proximal
- SAMD4A (sterile alpha motif domain containing 4A): ARACNe-GTEx, CollecTRI, DoRothEA, TRRUST; PMID 16814806
- SAMSN1: ENCODE-distal
- SBSN: ENCODE-distal
- SCEL: ENCODE-distal
- SCP2: ENCODE-proximal
- SDF2L1: ENCODE-proximal
- SDR42E1: ENCODE-distal
- SEC23A: ENCODE-proximal
- SERPINB13: ENCODE-distal
- SERPINB2: ENCODE-distal
- SERPINB3: ENCODE-distal
- SERPINB5: ENCODE-distal
- SERPINB7: ENCODE-distal
- SERPINE1: CollecTRI, DoRothEA, ExTRI, NTNU.Curated, SIGNOR, TRRUST; PMID 15514113, 16314510
- SERTAD1: ARACNe-GTEx, DoRothEA, ENCODE-proximal, ReMap
- SF3B6: ENCODE-proximal
- SLC16A14: ENCODE-distal
- SLC35D4: ENCODE-distal
- SLC39A5: ENCODE-distal
- SLC45A2: ENCODE-distal
- SLC4A1: ENCODE-distal
- SMN1: CollecTRI, DoRothEA, TRRUST; PMID 15550677
- SNAP29: ENCODE-proximal
- SND1: DoRothEA, ENCODE-proximal, ReMap
- SNRPA1: DoRothEA, ENCODE-proximal, ReMap
- SNRPB2: ENCODE-proximal
- SNX18: ENCODE-proximal
- SNX20: ENCODE-distal
- SP140: ENCODE-distal
- SPN: ENCODE-distal
- SRCAP: ENCODE-distal
- SRF: CollecTRI, DoRothEA, ENCODE-proximal, ExTRI, HOCOMOCO, JASPAR, NTNU.Curated, ReMap; PMID 10330138, 10602487, 15531578, 17629633, 8663310, 9218459, 9473329, 9804789
- SSNA1: ENCODE-proximal
- SSU72: ENCODE-proximal
- ST6GALNAC2: ENCODE-distal
- ST8SIA2: ENCODE-distal
- STARD13: ENCODE-distal
- STAT5A: ENCODE-distal
- STK16: ENCODE-proximal
- STX10: ENCODE-proximal
- STX4: ENCODE-proximal
- SULT2A1: ENCODE-distal
- SURF6: ENCODE-proximal
- SYNJ2: DoRothEA, ENCODE-proximal, HOCOMOCO, JASPAR, ReMap
- TADA3: DoRothEA, ENCODE-proximal, ReMap
- TAF3: ENCODE-proximal
- TAGLN: ARACNe-GTEx, CollecTRI, DoRothEA, ENCODE-proximal, ExTRI, HOCOMOCO, NTNU.Curated, Pavlidis2021, SIGNOR, TRRUST; PMID 11279108, 11988486, 12023898, 12791591, 14654367, 14970199, 14975939, 15217807 and 9 more
- TAOK3: ENCODE-proximal
- TBC1D10B: ENCODE-proximal
- TBC1D14: DoRothEA, ENCODE-proximal, ReMap
- TBL3: ENCODE-proximal
- TBXAS1 (thromboxane A synthase 1): DoRothEA, ENCODE-proximal, ReMap
- TCEA1: ENCODE-proximal
- TCF7: DoRothEA, ENCODE-proximal, ReMap
- TEX2: ENCODE-proximal
- TGM1: ENCODE-distal
- THAP7: ENCODE-proximal
- THBS1: ENCODE-distal
- THSD4: ENCODE-distal
- TLR1: ENCODE-distal
- TLR10: ENCODE-distal
- TLR6: ENCODE-distal
- TLR7: ENCODE-distal
- TMEM134: ENCODE-proximal
- TMEM167B (transmembrane protein 167B): ENCODE-proximal
- TMEM184C: ENCODE-proximal
- TMEM25: ENCODE-proximal
- TNFRSF17: ENCODE-distal
- TNS4: ENCODE-distal
- TOP3B: ENCODE-proximal
- TP53AIP1: ENCODE-distal
- TPK1: ENCODE-proximal
- TPM1: ARACNe-GTEx, DoRothEA, ENCODE-proximal, JASPAR, ReMap
- TPM4: ARACNe-GTEx, DoRothEA, ENCODE-proximal, HOCOMOCO, ReMap
- TRIAP1: ENCODE-proximal
- TRIM69: ENCODE-distal
- TRMT2A: ENCODE-proximal
- TRMT61B: ENCODE-proximal
- TSPAN2: ENCODE-proximal
- TSPOAP1: DoRothEA, ENCODE-proximal, ReMap
- TTLL5: DoRothEA, ENCODE-proximal, ReMap
- TTR: ENCODE-distal
- TUG1: ENCODE-proximal
- U2SURP: ENCODE-proximal
- UBALD1: ENCODE-proximal
- UBE2S: CollecTRI, DoRothEA, TRRUST; PMID 18780286
- VAMP4: ENCODE-proximal
- VCL: ARACNe-GTEx, DoRothEA, ENCODE-proximal, HOCOMOCO, JASPAR, ReMap
- VIL1: ENCODE-proximal
- VPS13D: DoRothEA, ENCODE-proximal, ReMap
- VPS28: ENCODE-proximal
- VPS72: ENCODE-proximal
- WDR1: ARACNe-GTEx, DoRothEA, ENCODE-proximal, JASPAR, ReMap
- WDR54: ENCODE-distal
- WWOX: ENCODE-distal
- XG: ENCODE-distal
- YAP1: DoRothEA, ENCODE-distal, ReMap
- YARS1: DoRothEA, ENCODE-proximal, JASPAR, ReMap
- YDJC: ENCODE-proximal
- YIPF5: ENCODE-proximal
- YPEL1: ENCODE-proximal
- ZBP1: ENCODE-distal
- ZC3H7A: ENCODE-distal
- ZCCHC7: ENCODE-distal
- ZER1: ENCODE-distal
- ZFP36: DoRothEA, ENCODE-proximal, ReMap
- ZMIZ2: ENCODE-proximal
- ZNF175: ENCODE-distal
- ZNF252P-AS1: ENCODE-proximal
- ZNF280A: ENCODE-proximal
- ZNF365: ENCODE-distal
- ZNF408: ENCODE-proximal
- ZNF548: ENCODE-proximal
- ZNHIT3: ENCODE-proximal
- ZSWIM4: DoRothEA, ENCODE-proximal, HOCOMOCO, ReMap
- ZSWIM6 (zinc finger SWIM-type containing 6): DoRothEA, ENCODE-proximal, ReMap
- ZYX: ENCODE-proximal
